MNXR151672: cytochrome-c oxidase (2 protons translocated)

Reaction: 4 PMF (MNXM01) [side 1] + 4 H(+) (MNXM1) [side 1] + 4 Cytochrome c2 (MNXM731962) [side 1] + O2 (MNXM735438) [side 1] = 4 PMF (MNXM01) [side 2] + 4 Cytochrome c3 (MNXM731953) [side 1] + 2 H2O (WATER) [side 1]
Mass and charge balanced. Transport between compartments.
Compounds:
- PMF (MNXM01; mnx:PMF), H, charge 1, SMILES [H+]
- H(+) (MNXM1; mnx:PROTON), H, charge 1, SMILES [H+]
- Cytochrome c2 (MNXM731962; seedM:cpd00110), C42H42FeN8O8S2*4, charge -2, SMILES [*]NC(=O)[C@H](CSC(C)C1=C(C)C2=N/C1=C\C1=C(C)C(CCC(=O)[O-])=C3/C=C4\N=C(/C=C5/C(C)=C(C(C)SC[C@H](NC([*])=O)C(=O)N[*])/C(=C/2)N5[Fe]N13)C(C)=C4CCC(=O)[O-])NC([*])=O
- O2 (MNXM735438; chebi:15379), O2, charge 0, SMILES O=O
- Cytochrome c3 (MNXM731953; seedM:cpd00109), C42H42FeN8O8S2*4, charge -1, SMILES [*]NC(=O)[C@H](CSC(C)C1=C(C)C2=N/C1=C\C1=C(C)C(CCC(=O)[O-])=C3/C=C4\N=C(/C=C5/C(C)=C(C(C)SC[C@H](NC([*])=O)C(=O)N[*])/C(=C/2)N5[Fe+]N13)C(C)=C4CCC(=O)[O-])NC([*])=O
- H2O (WATER; mnx:WATER), H2O, charge 0, SMILES [H]O[H]
EC numbers: 1.9.3.1 (Transferred entry: 7.1.1.9)

The same reaction in each source database:
- ModelSEED rxn13688 (cytochrome-c oxidase (2 protons translocated); CYOO2): 0.5 O2 [inside] + 4 H+ [inside] + 2 Cytochrome c2+ [inside] = H2O [inside] + 2 H+ [outside] + 2 Cytochrome c3+ [inside]
- ModelSEED rxn35347 (cytochrome c oxidase Complex IV; R_CYOO6m): O2 [inside] + 8 H+ [inside] + 4 Cytochrome c2+ [inside] = 2 H2O [inside] + 4 H+ [outside] + 4 Cytochrome c3+ [inside]
